GPI anchor biosynthetic process (Dmel)
GO-CAM causal activity model. Organism: Drosophila melanogaster.
The order in which PIG-N and PIG-V act can be interchangeable.
Gene products: PGAP1, PGAP2, PGAP3, PGAP5, PIG-A, PIG-B, PIG-G, PIG-K, PIG-L, PIG-M, PIG-N, PIG-O, PIG-V, PIG-Wa

Steps, upstream to downstream:
1. phosphatidylinositol N-acetylglucosaminyltransferase activity, enabled by PIG-A [sequence similarity: GO_REF:0000024]
   1-phosphatidyl-1D-myo-inositol(1-) + UDP-N-acetyl-alpha-D-glucosamine(2-) => 6-(N-acetyl-alpha-D-glucosaminyl)-1-phosphatidyl-1D-myo-inositol(1-) [GO_REF:0000024]
   occurs in: endoplasmic reticulum membrane [PMID 12655644]
   part of: GPI anchor biosynthetic process [PMID 12655644]

2. N-acetylglucosaminylphosphatidylinositol deacetylase activity, enabled by PIG-L [sequence similarity: GO_REF:0000024]
   6-(N-acetyl-alpha-D-glucosaminyl)-1-phosphatidyl-1D-myo-inositol(1-) => 6-(alpha-D-glucosaminyl)-1-phosphatidyl-1D-myo-inositol zwitterion [GO_REF:0000024]
   occurs in: endoplasmic reticulum membrane [GO_REF:0000024]
   part of: GPI anchor biosynthetic process [GO_REF:0000024]

3. glucosaminyl-phosphatidylinositol O-acyltransferase activity, enabled by PIG-Wa [sequence similarity: GO_REF:0000024]
   input: 6-(alpha-D-glucosaminyl)-1-phosphatidyl-1D-myo-inositol zwitterion [GO_REF:0000024]
   occurs in: endoplasmic reticulum membrane [GO_REF:0000024]
   part of: GPI anchor biosynthetic process [GO_REF:0000024]
   provides input for step 4 (PIG-M dol-P-Man:GlcN-acyl-PI alpha-1,4-mannosyltransferase activity) [sequence similarity: GO_REF:0000024]

4. dol-P-Man:GlcN-acyl-PI alpha-1,4-mannosyltransferase activity, enabled by PIG-M [sequence similarity: GO_REF:0000024]
   input: dolichyl beta-D-mannosyl phosphate(1-) [GO_REF:0000024]
   occurs in: endoplasmic reticulum membrane [GO_REF:0000024]
   part of: GPI anchor biosynthetic process [GO_REF:0000024]
   provides input for step 7 (PIG-V dol-P-Man:Man(1)GlcN-acyl-PI alpha-1,6-mannosyltransferase activity) [sequence similarity: GO_REF:0000024]; step 5 (PIG-N mannose-ethanolamine phosphotransferase activity) [sequence similarity: GO_REF:0000024]

5. mannose-ethanolamine phosphotransferase activity, enabled by PIG-N [sequence similarity: GO_REF:0000024]
   occurs in: endoplasmic reticulum membrane [PMID 30266758]
   part of: GPI anchor biosynthetic process [GO_REF:0000024]
   provides input for step 6 (PIG-V dol-P-Man:Man(1)GlcN-acyl-PI alpha-1,6-mannosyltransferase activity) [sequence similarity: GO_REF:0000024]

6. dol-P-Man:Man(1)GlcN-acyl-PI alpha-1,6-mannosyltransferase activity, enabled by PIG-V [sequence similarity: GO_REF:0000024]
   input: dolichyl beta-D-mannosyl phosphate(1-) [GO_REF:0000024]
   occurs in: endoplasmic reticulum membrane [GO_REF:0000024]
   part of: GPI anchor biosynthetic process [PMID 22575127]
   provides input for step 9 (PIG-B dol-P-Man:Man(2)GlcN-acyl-PI alpha-1,2-mannosyltransferase activity) [sequence similarity: GO_REF:0000024]

7. dol-P-Man:Man(1)GlcN-acyl-PI alpha-1,6-mannosyltransferase activity, enabled by PIG-V [sequence similarity: GO_REF:0000024]
   input: dolichyl beta-D-mannosyl phosphate(1-) [GO_REF:0000024]
   occurs in: endoplasmic reticulum membrane [GO_REF:0000024]
   part of: GPI anchor biosynthetic process [PMID 22575127]
   provides input for step 8 (PIG-N mannose-ethanolamine phosphotransferase activity) [sequence similarity: GO_REF:0000024]

8. mannose-ethanolamine phosphotransferase activity, enabled by PIG-N [sequence similarity: GO_REF:0000024]
   occurs in: endoplasmic reticulum membrane [PMID 30266758]
   part of: GPI anchor biosynthetic process [GO_REF:0000024]
   provides input for step 9 (PIG-B dol-P-Man:Man(2)GlcN-acyl-PI alpha-1,2-mannosyltransferase activity) [sequence similarity: GO_REF:0000024]

9. dol-P-Man:Man(2)GlcN-acyl-PI alpha-1,2-mannosyltransferase activity, enabled by PIG-B [sequence similarity: GO_REF:0000024]
   occurs in: nuclear membrane [PMID 30266758]
   part of: GPI anchor biosynthetic process [PMID 30266758]
   provides input for step 10 (PIG-O mannose-ethanolamine phosphotransferase activity) [sequence similarity: GO_REF:0000024]

10. mannose-ethanolamine phosphotransferase activity, enabled by PIG-O [sequence similarity: GO_REF:0000024]
   occurs in: endoplasmic reticulum membrane [PMID 30266758]
   part of: GPI anchor biosynthetic process [GO_REF:0000024]
   provides input for step 11 (PIG-G mannose-ethanolamine phosphotransferase activity) [sequence similarity: GO_REF:0000024]

11. mannose-ethanolamine phosphotransferase activity, enabled by PIG-G [sequence similarity: GO_REF:0000024]
   occurs in: endoplasmic reticulum membrane [GO_REF:0000033]
   part of: GPI anchor biosynthetic process [GO_REF:0000024]
   provides input for step 12 (PIG-K GPI-anchor transamidase activity) [sequence similarity: GO_REF:0000024]

12. GPI-anchor transamidase activity, enabled by PIG-K [sequence similarity: GO_REF:0000024]
   occurs in: endoplasmic reticulum [PMID 33496978]
   part of: attachment of GPI anchor to protein [PMID 30914202]
   provides input for step 13 (PGAP1 deacylase activity) [sequence similarity: GO_REF:0000024]

13. deacylase activity, enabled by PGAP1 [sequence similarity: GO_REF:0000024]
   occurs in: endoplasmic reticulum membrane [GO_REF:0000024]
   part of: GPI anchor remodelling [GO_REF:0000024]
   provides input for step 14 (PGAP5 GPI-mannose ethanolamine phosphate phosphodiesterase activity) [sequence similarity: GO_REF:0000024]

14. GPI-mannose ethanolamine phosphate phosphodiesterase activity, enabled by PGAP5 [sequence similarity: GO_REF:0000024]
   occurs in: endoplasmic reticulum exit site [GO_REF:0000024]
   part of: GPI anchor remodelling [GO_REF:0000024]
   provides input for step 15 (PGAP3 hydrolase activity, acting on ester bonds) [sequence similarity: GO_REF:0000024]

15. hydrolase activity, acting on ester bonds, enabled by PGAP3 [sequence similarity: GO_REF:0000024]
   occurs in: Golgi membrane [GO_REF:0000024]
   part of: GPI anchor remodelling [GO_REF:0000024]
   is constitutively upstream of step 16 (PGAP2 activity) [sequence similarity: GO_REF:0000024]

16. activity of PGAP2
   occurs in: Golgi membrane [GO_REF:0000024]
   part of: GPI anchor remodelling [GO_REF:0000024]